Organism: Mycolicibacterium smegmatis (strain ATCC 700084 / mc(2)155) (Mycobacterium smegmatis)

Sub-pathway: D-fructose 6-phosphate from N-acetylneuraminate
Step 5 of 5: Glucosamine-6-phosphate deaminase, gene nagB (MSMEG_2118), UniProt A0QU88, EC 3.5.99.6
  alpha-D-glucosamine 6-phosphate + H2O = beta-D-fructose 6-phosphate + NH4(+) [RHEA:12172]
  Evidence for the pathway: by sequence model

Pathway: N-acetylneuraminate degradation (amino-sugar metabolism) in Mycolicibacterium smegmatis (strain ATCC 700084 / mc(2)155) (Mycobacterium smegmatis).
